Abcg2 mouse PMID:23954234
GO-CAM causal activity model. Organism: Mus musculus.
Gene products: Abcg2

Steps, upstream to downstream:
1. activity of Abcg2 [PMID 23954234]
   is causally upstream of or within step 2 (mitochondrion organization) [PMID 23954234]
2. mitochondrion organization
   occurs in: hepatocyte [PMID 23954234]
3. activity of Abcg2 [PMID 23954234]
   is causally upstream of or within step 4 (porphyrin-containing compound metabolic process) [PMID 23954234]
4. porphyrin-containing compound metabolic process
   occurs in: hepatocyte [PMID 23954234]
5. activity of Abcg2 [PMID 23954234]
   is causally upstream of or within step 6 (mitochondrial fission) [PMID 23954234]
6. mitochondrial fission
   occurs in: hepatocyte [PMID 23954234]